Category: Neural stem/precursor cells
Organism: Homo sapiens
Source: PanglaoDB, cell type

Members (57):
- ALDOC, APOE, ARX, ASCL2, BARHL2, CBX3, CCND2, DBX1, DCX, DLL3, DLX1, DLX2, DLX5, EOMES, GFAP, HES5, HOPX, ID4, IFI44, IFIT1, IGF1R, IGFBP3, INAFM2, ISG15, LHX9, MGAT5, NEUROD1, NEUROD4, NEUROG1, NEUROG2, NHLH1, NXPH1, OTX1, P2RX7, PARP12, PBK, PITX2, PLEKHH2, POU3F4, PPP1R17, PROM1, PRSS56, RBM3, RND3, S100A6, S100B, SHOX2, SLC1A3, SOX1, SOX2
- SOX3, SOX9, SP8, SP9, TLR3, TMTC4, TOX3